Organism: Bartonella tribocorum (strain DSM 28219 / CCUG 45778 / CIP 105476 / IBS 506)

Sub-pathway: protein N(6)-(lipoyl)lysine from octanoyl-[acyl-carrier-protein]
Step 1 of 2: Octanoyltransferase, gene lipB (BT_1472), UniProt A9IVX0, EC 2.3.1.181
  octanoyl-[ACP] + L-lysyl-[protein] = N(6)-octanoyl-L-lysyl-[protein] + holo-[ACP] + H(+) [RHEA:17665]
  Location: Cytoplasm
  Function: Catalyzes the transfer of endogenously produced octanoic acid from octanoyl-acyl-carrier-protein onto the lipoyl domains of lipoate-dependent enzymes. Lipoyl-ACP can also act as a substrate although octanoyl-ACP is likely to be the physiological substrate.
  Evidence for the pathway: by sequence model
Step 2 of 2: Lipoyl synthase, gene lipA (BT_0866), UniProt A9IS79, EC 2.8.1.8
  [[Fe-S] cluster scaffold protein carrying a second [4Fe-4S](2+) cluster] + N(6)-octanoyl-L-lysyl-[protein] + 2 oxidized [2Fe-2S]-[ferredoxin] + 2 S-adenosyl-L-methionine + 4 H(+) = [[Fe-S] cluster scaffold protein] + N(6)-[(R)-dihydrolipoyl]-L-lysyl-[protein] + 4 Fe(3+) + 2 hydrogen sulfide + 2 5'-deoxyadenosine + 2 L-methionine + 2 reduced [2Fe-2S]-[ferredoxin] [RHEA:16585]
  Cofactors: [4Fe-4S] cluster
  Location: Cytoplasm
  Evidence for the pathway: by sequence model

Pathway: protein lipoylation via endogenous pathway (protein modification) in Bartonella tribocorum (strain DSM 28219 / CCUG 45778 / CIP 105476 / IBS 506).
